Ifi203 (MGI:MGI:96428)
GO-CAM causal activity model. Organism: Mus musculus.

Annotated activities:
- Ifi203 acts causally upstream of or within cellular response to interferon-beta [direct assay: PMID 19158679]